Reaction: butanoyl-CoA (MNXM1104300) + Ferricenium hexafluorophosphate (MNXM162427) = but-2-enoyl-CoA (MNXM1363935) + Ferrocenium hexafluorophosphate (MNXM162428)
Not balanced or not checked.
Compounds:
- butanoyl-CoA (MNXM1104300; chebi:57371), C25H38N7O17P3S, charge -4, SMILES CCCC(=O)SCCNC(=O)CCNC(=O)[C@H](O)C(C)(C)COP(=O)([O-])OP(=O)([O-])OC[C@H]1O[C@@H](N2C=NC3=C2N=CN=C3N)[C@H](O)[C@@H]1OP(=O)([O-])[O-]
- Ferricenium hexafluorophosphate (MNXM162427; sabiorkM:20753), C10H10Fe, charge 1, SMILES C1=C[CH-]C=C1.C1=C[CH-]C=C1.[Fe+3]
- but-2-enoyl-CoA (MNXM1363935; chebi:36926), C25H40N7O17P3S, charge 0, SMILES CC=CC(=O)SCCNC(=O)CCNC(=O)[C@H](O)C(C)(C)COP(=O)(O)OP(=O)(O)OC[C@H]1O[C@@H](N2C=NC3=C2N=CN=C3N)[C@H](O)[C@@H]1OP(=O)(O)O
- Ferrocenium hexafluorophosphate (MNXM162428; sabiorkM:20754)

The same reaction in each source database:
- SABIO-RK: Butanoyl-CoA + Ferricenium hexafluorophosphate = Crotonoyl-CoA + Ferrocenium hexafluorophosphate

Names: acryloyl-CoA reductase (NADH); medium-chain acyl-CoA dehydrogenase
EC numbers: 1.3.1.95 (acryloyl-CoA reductase (NADH)); 1.3.8.7 (medium-chain acyl-CoA dehydrogenase)
Source identifiers: SABIO-RK 6736
MetaNetX MNXR132913
